PLPP2 (phosphatidic acid phosphatase type 2C)
Signalling relations curated in SPIKE. Organism: Homo sapiens.

- Interacts with: BAG6 (IP) [PMID 16169070, 16713569]; UNC119 (IP) [PMID 16169070]